Automatic matches of the figure's words to Homo sapiens gene names (unchecked): CDK1, CDK4, CDK6, CDKN2A, CDK2, CDKN2B

Caption: The cyclin D pathway regulates progression through the cell cycle, ultimately regulating cell division (mitosis, or M phase). The CNAs in genes relevant to this pathway may modulate cell cycle progression as depicted in the figure.
Paper: Tumor exome sequencing and copy number alterations reveal potential predictors of intrinsic resistance to multi-targeted tyrosine kinase inhibitors. Nancy K. Gillis, et al. Oncotarget. 2017 Dec 29;8(70):115114-115127. PMC5777758, Figure 5
Pathway figure: Tumor exome sequencing and copy number alterations reveal potential predictors of intrinsic resistance to multi-targeted tyrosine kinase inhibitors
